Type: synthetic organic

Targets:
- GPR183 [GPR183] (agonist; pEC50 5.7; human; PMID 24678947)
- GPR183 [Gpr183] (agonist; pEC50 5.7; mouse; PMID 24678947)

Ligand: NIBR51